Organism: Homo sapiens

Steps in order, forming a cycle whose starting point here is arbitrary:

(1) PXLP-K754-GLDC dimer decarboxylates Gly
Inputs: Gly + Lipo-K107-GCSH + H+
Outputs: CO2 + AmMeLipoGCSH:SAMDLL
Takes place in: mitochondrial matrix
Catalyst: GLDC dimer, glycine dehydrogenase (decarboxylating) activity (EC 1.4.4.2)
The simplest amino acid, glycine, is catabolised by several different pathways. The major pathway is via the glycine cleavage system. In the first reaction, glycine (Gly) is decarboxylated to carbon dioxide (CO2) and aminomethyl group (NH2CH2) by mitochondrial glycine dehydrogenase (decarboxylating) (GLDC, P protein), a dimeric protein using pyridoxal 5-phosphate (PXPL) as cofactor per subunit (Kume et al. 1991). Mitochondrial glycine cleavage system H protein (GCSH) is used as a co-substrate in this reaction. GCSH uses lipoate as a cofactor which accepts the aminomethylgroup from glycine decarboxylation to form a S-aminomethyldihydrolipoylated protein (GCSH:SAMDLL) (Fujiwara et al. 1991, Fujiwara et al. 1991).
Where:
  Gly = glycine zwitterion
  Lipo-K107-GCSH: with N6-lipoyl-L-lysine at 107
  AmMeLipoGCSH:SAMDLL = complex of AmMeLipo-K107-GCSH, SAMDLL
  AmMeLipo-K107-GCSH: with N6-lipoyl-L-lysine at 173
  SAMDLL = N(6)-(S(8)-aminomethyldihydrolipoyl)-L-lysine residue
  GLDC dimer = complex of 2 PXLP-K754-GLDC
  PXLP-K754-GLDC: with N6-pyridoxal phosphate-L-lysine at 754
Evidence (PubMed): 2025283, 1959641, 1993704
Follows, from another pathway: glyoxylate + L-alanine => glycine + pyruvate
Leads to: step 2

(2) AMT degrades GCSH:SAMDLL to GCSH:DHLL
Inputs: THF + AmMeLipoGCSH:SAMDLL
Outputs: GCSH:DHLL + NH4+ + 5,10-methylene-THF
Takes place in: mitochondrial matrix
Catalyst: AMT, aminomethyltransferase activity (EC 2.1.2.10)
The major degradative pathway for the amino acid glycine is via the glycine cleavage system. In the second reaction in this system, the decarboxylated moiety from glycine decarboxylation attached to H protein (GCSH:SAMDLL) is further degraded by mitochondrial aminomethyltransferase (AMT, GCST, T protein) to ammonia (NH3) and GCSH with reduced lipoate. Tetrahydrofolate (THF) is required for this reaction and accepts the methyl group to form 5,10MTHF (Fujiwara et al. 1984).
Where:
  THF = (6S)-5,6,7,8-tetrahydrofolate(2-)
  GCSH:DHLL = complex of GCSH, DHLL
  DHLL = N(6)-dihydrolipoyl-L-lysine residue
  5,10-methylene-THF = (6R)-5,10-methylenetetrahydrofolate(2-)
Evidence (PubMed): 16051266, 6469978
Leads to: step 3

(3) DLD dimer:2xFAD oxidises GCSH:DHLL to GCSH:lipoate
Inputs: GCSH:DHLL + NAD
Outputs: Lipo-K107-GCSH + NADH + H+
Takes place in: mitochondrial matrix
Catalyst: OGDH complex, dihydrolipoyl dehydrogenase (NADH) activity (active unit: DLD dimer:2xFAD) (EC 1.8.1.4)
The last step in the glycine cleavage system is the reoxidation of the reduced lipoate (dihydrolipoyl group) attached to the H protein (GCSH:DHLL) catalysed by the L protein (mitochondrial dihydrolipoyl dehydrogenase, DLD) (Harris et al. 1997, Ciszak et al. 2006).
Where:
  OGDH complex = complex of 12 lipo-DLST trimer, 6 DLD dimer:2xFAD, 8 OGDH dimer, 6 MRPS36 (KGD4)
  lipo-DLST trimer = complex of 3 Lipo-K110-DLST
  Lipo-K110-DLST: with N6-lipoyl-L-lysine at 110
  DLD dimer:2xFAD = complex of 2 DLD, 2 FAD
  OGDH dimer = complex of 2 alpha-ketoglutarate dehydrogenase E1 holoenzyme
  alpha-ketoglutarate dehydrogenase E1 holoenzyme = complex of OGDH, TDP, Mg2+, Ca2+
  TDP = thiamine(1+) diphosphate(3-)
Evidence (PubMed): 9242632, 16263718
Leads to: step 1

Participating genes (7): AMT, DLD, DLST, GCSH, GLDC, KGD4, OGDH

These steps make up the pathway: Glycine degradation
Reactome R-HSA-6783984; GO: glycine catabolic process (GO:0006546)

Parent pathway: Glyoxylate metabolism and glycine degradation

The simplest amino acid, glycine, is catabolised by several different pathways. The major pathway is via the glycine cleavage system, comprising dimeric P protein (GLDC), T protein (AMT, GCST), dimeric L protein (DLD) and H protein (GCSH) (Kikuchi et al. 2008).
Evidence (PubMed): 18941301